Target: phosphatidylinositol-4,5-bisphosphate 3-kinase catalytic subunit alpha
Class: enzyme
Family: Phosphatidylinositol-4,5-bisphosphate 3-kinase family; Phosphatidylinositol kinases
Genes: human PIK3CA; mouse Pik3ca; rat Pik3ca

Ligands:
Approved drug: alpelisib (inhibitor, inhibition; pIC50 8.3; human; PMID 23726034)
Approved drug: copanlisib (inhibitor, inhibition; pIC50 9.3; human; PMID 24170767)
Approved drug: duvelisib (inhibitor, inhibition; pIC50 5.8; human; PMID 24211136)
Approved drug: gedatolisib (inhibitor, inhibition; pIC50 9.4; human; PMID 20166697)
Approved drug: idelalisib (inhibitor, inhibition; pIC50 6.1; human; PMID 20959606)
Approved drug: ifupinostat (inhibitor, inhibition; pIC50 8.0; human; PMID 34711611)
Approved drug: inavolisib (inhibitor, inhibition; pKi 10.5; human)
Approved drug: leniolisib (inhibitor, inhibition; pIC50 6.6; human)
Approved drug: risovalisib (inhibitor, inhibition; pIC50 8.2; human; PMID 33109399)
PIK-108 (allosteric modulator, inhibition; pIC50 5.0; human; PMID 22524426)
compound 17 [PMID: 38477582] (allosteric modulator, inhibition; pIC50 9.0; human; PMID 38477582)
zovegalisib (allosteric modulator, inhibition; pIC50 7.3; human; PMID 37916956)
zovegalisib (allosteric modulator, inhibition; pIC50 8.4; human; PMID 37916956)
AMG319 (inhibitor, inhibition; pIC50 4.5; human; PMID 25469863)
AS-252424 (inhibitor, inhibition; pIC50 6.0; human; PMID 16789742)
AZ2 (inhibitor, inhibition; pIC50 5.4; human; PMID 30718815)
AZD3458 (inhibitor, inhibition; pIC50 5.1; human; PMID 29852070)
AZD6482 (inhibitor, inhibition; pIC50 6.1; human; PMID 22906130)
AZD7648 (inhibitor, inhibition; pIC50 7.0; human; PMID 31851518)
AZD8154 (inhibitor, inhibition; pIC50 7.3; human)
AZD8186 (inhibitor, inhibition; pIC50 7.5; human; PMID 25398829)
AZD8835 (inhibitor, inhibition, selective; pIC50 8.2; human; PMID 26475521)
BGT-226 (inhibitor, inhibition; pIC50 8.4; human; PMID 22357447)
DS-7423 (inhibitor, inhibition; pIC50 7.8; human; PMID 24504419)
GSK1059615 (inhibitor, inhibition, selective; pIC50 8.7; human; PMID 24900173)
HS-173 (inhibitor, inhibition; pIC50 9.1; human; PMID 21388141)
KU-0060648 (inhibitor, inhibition; pIC50 8.4; human; PMID 23855836)
LY 294002 (inhibitor, inhibition; pIC50 6.7; human; PMID 19297156, 23855836)
NVP-CLR457 (inhibitor, inhibition; pIC50 7.9; human; PMID 35500094)
PF-04691502 (inhibitor, inhibition; pKi 9.2; human; PMID 24900269)
PF-06843195 (inhibitor, inhibition; pKi 10.7; human; PMID 33356246)
PI 3-Kg inhibitor (inhibitor, inhibition; pIC50 7.2; human; PMID 16127437)
PI 3-Kg inhibitor II (inhibitor, inhibition; pIC50 5.3; human; PMID 16127437)
PI-103 (inhibitor, inhibition; pIC50 8.7; human; PMID 19584227)
PIK-75 (inhibitor, inhibition; pIC50 8.2; human; PMID 16647110)
PIK-75 (inhibitor, inhibition; pIC50 9.5; human; PMID 17601739)
PP121 (inhibitor, inhibition; pIC50 7.3; human; PMID 18849971)
PQR620 (inhibitor, inhibition; pKi 5.4; human; PMID 30359003)
PQR620 (inhibitor, inhibition; pKd 6.0; human; PMID 30359003)
RV1729 (inhibitor, inhibition; pIC50 6.7; human)
RV6153 (inhibitor, inhibition; pIC50 4.9; human)
SAR260301 (inhibitor, inhibition; pIC50 5.8; human; PMID 24387221)
TG-100-115 (inhibitor, inhibition; pIC50 5.9; human; PMID 17685602)
VS-5584 (inhibitor, inhibition, selective; pIC50 7.8; human; PMID 23270925)
WJH-C19 (inhibitor, inhibition; pIC50 5.0; human; PMID 41628914)
XRD-0394 (inhibitor, inhibition; pIC50 7.8; human)
ZSTK474 (inhibitor, inhibition; pIC50 7.8; human)
acalisib (inhibitor, inhibition; pIC50 5.3; human; PMID 24133210)
apitolisib (inhibitor, inhibition; pIC50 8.3; human; PMID 21981714)
bimiralisib (inhibitor, inhibition, selective; pKd 8.8; human)
buparlisib (inhibitor, inhibition; pIC50 7.5; human; PMID 24900266)
compound 11j [PMID: 23021994] (inhibitor, inhibition; pIC50 7.0; human; PMID 23021994)
compound 12b [PMID: 31465220] (inhibitor, inhibition; pKd 5.8; human; PMID 31465220)
compound 15a [PMID: 32069401] (inhibitor, inhibition; pIC50 9.7; human; PMID 32069401)
compound 22 [PMID: 24754609] (inhibitor, inhibition; pKi 6.9; human; PMID 24754609)
compound 27 [PMID: 35834807] (inhibitor, inhibition; pIC50 8.4; human; PMID 35834807)
compound 2q [PMID: 30986068] (inhibitor, inhibition; pIC50 6.6; human; PMID 30986068)
compound 41 [PMID: 31855425] (inhibitor, inhibition; pIC50 5.8; human; PMID 31855425)
compound 52 [PMID: 28541707] (inhibitor, inhibition; pIC50 5.9; human; PMID 28541707)
compound 5d [PMID: 31335136] (inhibitor, inhibition; pIC50 9.1; human; PMID 31335136)
compound 7 [PMID: 31955578] (inhibitor, inhibition; pIC50 5.7; human; PMID 31955578)
compound 82 [PMID: 21332118] (inhibitor, inhibition; pKi 8.9; human; PMID 21332118)
dactolisib (inhibitor, inhibition; pIC50 8.4; human; PMID 18606717)
dezapelisib (inhibitor, inhibition; pIC50 6.3; human)
eCF309 (inhibitor, inhibition; pIC50 6.0; human)
eganelisib (inhibitor, inhibition; pKd 7.8; human; PMID 27660692)
fimepinostat (inhibitor, inhibition; pIC50 7.7; human; PMID 22693356)
gilmelisib (inhibitor, inhibition; pIC50 9.0; human)
izorlisib (inhibitor, inhibition; pIC50 7.8; human; PMID 21316229)
nemiralisib (inhibitor, inhibition; pIC50 5.3; human; PMID 26301626)
neolymphostin A (inhibitor, inhibition; pKd 9.1; human; PMID 30380865)
omipalisib (inhibitor, inhibition, selective; pKi 7.7; human; PMID 24900173)
panulisib (inhibitor, inhibition; pIC50 8.7; human; PMID 25700704)
paxalisib (inhibitor, inhibition; pIC50 8.7; human; PMID 27096040)
pictilisib (inhibitor, inhibition; pKi 8.6; human)
pictilisib (inhibitor, inhibition, family selective; pIC50 8.5; human; PMID 18754654)
pilaralisib (inhibitor, inhibition; pIC50 7.4; human)
puquitinib (inhibitor, inhibition; pIC50 6.0; human; PMID 28418085)
quinostatin (inhibitor, inhibition; pKd 6.2; human; PMID 17462572)
quinostatin (inhibitor, inhibition; pIC50 4.8; human; PMID 17462572)
samotolisib (inhibitor, inhibition, selective; pIC50 8.2; human)
sapanisertib (inhibitor, inhibition; pIC50 6.7; human; PMID 22367541)
seletalisib (inhibitor, inhibition; pIC50 5.4; human; PMID 28442583)
serabelisib (inhibitor, inhibition, selective; pIC50 7.0; human)
taselisib (inhibitor, inhibition; pKi 10.1; human)
taselisib (inhibitor, inhibition; pKi 9.5; human; PMID 23662903)
tenalisib (inhibitor, inhibition; pIC50 5.0; human)
tersolisib (inhibitor, inhibition; pKd 8.3; human; PMID 37623743)
tersolisib (inhibitor, inhibition; pKd 7.2; human; PMID 37623743)
vulolisib (inhibitor, inhibition, selective; pIC50 9.7; human)
wortmannin (inhibitor, inhibition; pKd 8.3; human; PMID 30380865)
wortmannin (inhibitor, inhibition; pKi 6.9; human; PMID 15658870)
zandelisib (inhibitor, inhibition; pIC50 6.3; human)
zinilisib (inhibitor, inhibition; pIC50 6.3-9.0; human)